Reaction: NADP+ + CDP-3,6-dideoxy-D-glucose <-> H+ + NADPH + CDP-4-dehydro-3,6-dideoxy-D-glucose (SABIO-RK)
Pathways: Amino sugar and nucleotide sugar metabolism; Biosynthesis of nucleotide sugars; Metabolic pathways; O-Antigen nucleotide sugar biosynthesis; Starch and sucrose metabolism
KEGG Reaction: R04265